L-threonine biosynthesis in Bacillus anthracis (strain CDC 684 / NRRL 3495)

Class: Amino-acid biosynthesis

Sub-pathway: L-threonine from L-aspartate
Step 4 of 5: Homoserine kinase, gene thrB (BAMEG_2621), UniProt C3L5M2, EC 2.7.1.39
  L-homoserine + ATP = O-phospho-L-homoserine + ADP + H(+) [RHEA:13985]
  Location: Cytoplasm
  Evidence for the pathway: by sequence model
